EC 4.2.1.53: oleate hydratase

Class: Lyases (EC 4.-.-.-) > Carbon-oxygen lyases (EC 4.2.-.-) > Hydro-lyases (EC 4.2.1.-)
Reaction catalysed:
- (R)-10-hydroxyoctadecanoate = (9Z)-octadecenoate + H2O
Rhea reactions: (R)-10-hydroxyoctadecanoate = (9Z)-octadecenoate + H2O (RHEA:21852)
Comments:
- Acts on a number of 10-hydroxy acids.
Cofactors recorded on its proteins: FAD (3)
Pathways recorded on its proteins:
- Lipid metabolism; fatty acid metabolism (3)

Swiss-Prot proteins (3 in 3 organisms):
- Elizabethkingia meningoseptica (Chryseobacterium meningosepticum): ohyA (C7DLJ6)
- Macrococcoides caseolyticum (strain JCSC5402) (Macrococcus caseolyticus): MCCL_0076 (B9E972)
- Streptococcus pyogenes serotype M49 (strain NZ131): sph (B5XK69)
